The role of FAK in the establishment of cell tension
Focal Adhesion Kinase as a Regulator of Cell Tension in the Progression of Cancer. Robert W. Tilghman, et al. Semin Cancer Biol. ;18(1):45-52. PMC2267763, F3

The role of FAK in the establishment of cell tension. FAK is recruited to developing adhesions, resulting in autophosphorylation and activation of c-Src. Downstream signals of FAK and/or Src include mediators of the Rho pathway which would stimulate cytoskeletal contraction, leading to adhesion growth, the development of tension, and further activation of FAK. In addition, exogenous force (such as stretching or resistance by a rigid substrate) would result in increased tension and additional FAK activation. This positive feedback loop between FAK and the contractile cytoskeletal network would serve to maintain tension at critical sites of the cell.

Text mining of the figure suggests these Homo sapiens genes: SRC, FGR, FYN, YES1, PTK2, CSE1L, CTNND1, BCAR1, TMX2-CTNND1
